Possible Homo sapiens genes, matched automatically to the figure's text: RHOA, CDC42, RAC1, CHL1
Possible Mus musculus genes, matched automatically to the figure's text: Rhoa, Cdc42, Rac1, Chl1

Caption: Proposed model illustrating the roles of CHL1 during NPC carcinogenesis.
Paper: CHL1 suppresses tumor growth and metastasis in nasopharyngeal carcinoma by repressing PI3K/AKT signaling pathway via interaction with Integrin β1 and Merlin. Juan Chen, et al. Int J Biol Sci. 2019;15(9):1802-1815. PMC6743306, F6
Pathway figure: Proposed model illustrating the roles of CHL1 during NPC carcinogenesis
